MNXR161715: Phospholipid: diacylglycerol acyltransferase (14:0/20:5(5Z,8Z,11Z,14Z,17Z)/16:0)

Reaction: 1,2-Diacyl-sn-glycerol(14:0/20:5(5Z,8Z,11Z,14Z,17Z)) + Phosphatidylcholine(18:2(9Z,12Z)/16:0) = 1-18:2(9Z,12Z)-2-lysophosphatidylcholine + Triacylglycerol (14:0/20:5(5Z,8Z,11Z,14Z,17Z)/16:0)
Not balanced or not checked.
Compounds:
- 1,2-Diacyl-sn-glycerol(14:0/20:5(5Z,8Z,11Z,14Z,17Z)) (MNXM1091508; biggM:12dgr140205n3)
- Phosphatidylcholine(18:2(9Z,12Z)/16:0) (MNXM1093779; biggM:pc182n6160)
- 1-18:2(9Z,12Z)-2-lysophosphatidylcholine (MNXM1091653; biggM:1agpc182)
- Triacylglycerol (14:0/20:5(5Z,8Z,11Z,14Z,17Z)/16:0) (MNXM1094163; biggM:tag140205n3160)

The same reaction in each source database:
- BiGG PLDAGAT_MYRS_EPA_PALM_PC_8_c (Phospholipid: diacylglycerol acyltransferase (14:0/20:5(5Z,8Z,11Z,14Z,17Z)/16:0)): 1-18:2(9Z,12Z)-2-lysophosphatidylcholine + Triacylglycerol (14:0/20:5(5Z,8Z,11Z,14Z,17Z)/16:0) = 1,2-Diacyl-sn-glycerol(14:0/20:5(5Z,8Z,11Z,14Z,17Z)) + Phosphatidylcholine(18:2(9Z,12Z)/16:0)
